MNXR206374: reaction in the MetaNetX namespace

Reaction: 1-phosphatidyl-1D-myo-inositol 3-phosphate(3-) (MNXM1560693) + ADP (MNXM40333) = 1-phosphatidyl-1D-myo-inositol(1-) (MNXM1564054) + ATP (MNXM3)
Not balanced or not checked.
Compounds:
- 1-phosphatidyl-1D-myo-inositol 3-phosphate(3-) (MNXM1560693; vmhM:pail3p_hs), C11H20O16P2, charge 0, SMILES O=C(O)C[C@H](COP(=O)(O)O[C@@H]1[C@H](O)[C@H](OP(=O)(O)O)[C@@H](O)[C@H](O)[C@H]1O)C(=O)O
- ADP (MNXM40333; chebi:456216), C10H12N5O10P2, charge -3, SMILES NC1=NC=NC2=C1N=CN2[C@@H]1O[C@H](COP(=O)([O-])OP(=O)([O-])[O-])[C@@H](O)[C@H]1O
- 1-phosphatidyl-1D-myo-inositol(1-) (MNXM1564054; vmhM:pail_hs), C11H16O13P*2, charge -1, SMILES [*]C(=O)OC[C@H](COP(=O)([O-])O[C@@H]1[C@H](O)[C@H](O)[C@@H](O)[C@H](O)[C@H]1O)OC([*])=O
- ATP (MNXM3; chebi:30616), C10H12N5O13P3, charge -4, SMILES NC1=NC=NC2=C1N=CN2[C@@H]1O[C@H](COP(=O)([O-])OP(=O)([O-])OP(=O)([O-])[O-])[C@@H](O)[C@H]1O

The same reaction in each source database:
- VMH PIK3: ATP + 1-phosphatidyl-1D-myo-inositol(1-) => h + ADP + 1-phosphatidyl-1D-myo-inositol 3-phosphate(3-)
- VMH PIK3er: ATP + 1-phosphatidyl-1D-myo-inositol(1-) => ADP + h + 1-phosphatidyl-1D-myo-inositol 3-phosphate(3-)
- VMH PIK3n: ATP + 1-phosphatidyl-1D-myo-inositol(1-) => h + ADP + 1-phosphatidyl-1D-myo-inositol 3-phosphate(3-)
